Galactose metabolism
Source: KEGG, through Pathway Commons. Organism: Saccharomyces cerevisiae.
Linked maps: Amino sugar and nucleotide sugar metabolism; Fructose and mannose metabolism; Pentose and glucuronate interconversions
Genes (1): PGM1
Small molecules (26): ADP; ATP; CDP; CTP; D-Galactose; D-fructose; D-tagatofuranose 1,6-bisphosphate; D-tagatofuranose 6-phosphate; Glucose; IDP; ITP; UDP; UDP-D-galactose; UDP-D-glucose; UDPglucose; UTP; alpha-D-galactose 1-phosphate; alpha-D-glucose; alpha-D-glucose 1-phosphate; alpha-D-glucose 6-phosphate; galactitol; manninotriose; melibiose; raffinose; stachyose; sucrose
The pairs below are inferred automatically from reactions and complexes. Any citations are for those, not for the pair itself.

Relations between its molecules:
Each of alpha-D-glucose 6-phosphate, alpha-D-glucose 1-phosphate is consumed under control of PGM1.
UTP is used to produce UDP [PMID 1851158, 8995405, 9364474, 9488696, 9556635, 10510450 and 10 more]; D-tagatofuranose 1,6-bisphosphate.
ITP is used to produce IDP [PMID 8995405, 9364474, 10510450, 11929769, 12694193, 12888562]; D-tagatofuranose 1,6-bisphosphate.
raffinose is used to produce D-fructose, melibiose.
galactitol is used to produce D-Galactose.
stachyose is used to produce D-fructose, manninotriose.
CDP is used to produce CTP [PMID 1851158, 9488696, 10799505, 11277919, 12972261, 13211603 and 1 more]; D-tagatofuranose 6-phosphate.
UDP is used to produce UTP [PMID 1851158, 9488696, 10799505, 11277919, 12972261, 13211603 and 1 more]; D-tagatofuranose 6-phosphate.
alpha-D-glucose 6-phosphate is used to produce ATP, alpha-D-glucose, alpha-D-glucose 1-phosphate.
CTP is used to produce CDP [PMID 1851158, 8995405, 9364474, 9488696, 9556635, 10510450 and 12 more]; D-tagatofuranose 1,6-bisphosphate.
IDP is used to produce D-tagatofuranose 6-phosphate, ITP.
alpha-D-glucose is used to produce alpha-D-glucose 6-phosphate [PMID 1871135, 7150652, 8325892, 8786021, 9493266, 11780755].
Each of alpha-D-galactose 1-phosphate, UDP-D-glucose is used to produce UDP-D-galactose [PMID 1897530, 2011574]; alpha-D-glucose 1-phosphate.
sucrose is used to produce D-fructose [PMID 807575, 3800897, 3897250]; Glucose.
UDP-D-galactose is used to produce UDPglucose, alpha-D-galactose 1-phosphate; UDP-D-glucose [PMID 10801319, 15175331].
alpha-D-glucose 1-phosphate is used to produce UDP-D-glucose, UDPglucose, alpha-D-galactose 1-phosphate, alpha-D-glucose 6-phosphate.
D-Galactose is used to produce galactitol.
D-tagatofuranose 1,6-bisphosphate is used to produce ATP, CTP, D-tagatofuranose 6-phosphate, ITP, UTP.
D-tagatofuranose 6-phosphate is used to produce CDP, D-tagatofuranose 1,6-bisphosphate, IDP, UDP.
UDPglucose is used to produce UDP-D-galactose, alpha-D-glucose 1-phosphate.
PGM1 controls production of alpha-D-glucose 1-phosphate, alpha-D-glucose 6-phosphate.
Each of UTP, ITP, CTP reacts with D-tagatofuranose 6-phosphate.
ADP reacts with D-tagatofuranose 1,6-bisphosphate, alpha-D-glucose 6-phosphate.
Each of CDP, UDP, IDP reacts with D-tagatofuranose 1,6-bisphosphate.
alpha-D-galactose 1-phosphate reacts with UDP-D-glucose [PMID 1897530, 2011574]; UDPglucose.
UDP-D-galactose reacts with alpha-D-glucose 1-phosphate.